# GGH
Type: protein
Organism: Homo sapiens
Identifier: Q92820
Protein name: Gamma-glutamyl hydrolase

Curated causal relations that act on it:
- SP1 (Transcription factor Sp1) increases the expression of GGH by transcriptional regulation.
  Evidence (PMID 31739835; Homo sapiens): Overexpression of Sp1 led to enhanced GGH promoter activity and GGH mRNA expression in allele-specific manners. These findings suggested that Sp1 acted as a positive regulator of human GGH transcription through the rs3758149 polymorphism in CEM/C1 cells.